# NAD+:peptide-diphthamide N-(ADP-D-ribosyl)transferase
KEGG reaction R04074

[Equation]
NAD+ + Peptide diphthamide <=> Nicotinamide + Peptide N-(ADP-D-ribosyl)diphthamide

[Compounds]
NAD+ (C00003, C21H28N7O14P2)
Nicotinamide (C00153, C6H6N2O)
Peptide diphthamide (C02872, C14H23N6O3R2)
Peptide N-(ADP-D-ribosyl)diphthamide (C04339, C29H44N11O16P2R2)

[Substrate-product pairs]
NAD+ / Nicotinamide (RC00033)
Peptide diphthamide / Peptide N-(ADP-D-ribosyl)diphthamide (RC00063)

[Enzymes]
NAD+---diphthamide ADP-ribosyltransferase (EC 2.4.2.36)

[Cross-references]
RHEA: 11823
